Vitamin A1 and A5/X pathways
Homo sapiens pathway, WikiPathways WP5397
Classified as: vitamin A and metabolites signaling pathway; metabolic pathway of cofactors, vitamins, nutrients; retinol metabolic pathway

Vitamin A5/X pathway which shows how our food results in precursors from which Vitamin A5/X (9CBC, 9CDHBC, 9CDHROL-ES and 9CDKHROL) is metabolized which is converted into Vitamin A5/X acid (9CDHRA) which binds to RXR.

Steps of the pathway:
- Diet => ATROL-ES
- Diet => 9CBC
- Diet => 9CDHROL-ES
- Diet => ATROL
- Diet => ATBC
- ATROL-ES <=> ATROL
- ATROL => ATRA (multistep)
- ATRA binds (RARa, RARb, RARg)
- (RARa, RARb, RARg) -> [Vitamin A1-activity] [nucleus]
- 9CBC => 9CDHBC (PMID 33809241)
- 9CBC => ATRA
- 9CBC => ATRAL
- 9CDHBC => 9CDHROL (Multistep; PMID 33809241)
- 9CDHBC => ATRA
- 9CDHBC => ATRAL
- 9CDHBC => 9CDHRA (Multistep; PMID 33809241)
- 9CDHROL => 9CDHRA (Multistep; PMID 33809241)
- 9CDHRA <=> 9CDHRA-ES
- 9CDHRA binds (RXRa, RXRb, RXRc (RXRG)) (PMID 33809241, 26030625)
- (RXRa, RXRb, RXRc (RXRG)) -> [Vitamin A5/X-activity] [nucleus]
- 9CDHROL-ES <=> 9CDHROL
- ATBC => ATROL (multistep)
- ATBC => ATRA
- ATBC => ATRAL

Gene products (6): RXRA, RXRB, RXRG, RARA, RARB, RARG

Small molecules: ATBC, 9CDHROL-ES, 9CDHROL, 9CBC, 9CDHBC, 9CDHRA, 9CDHRA-ES, ATRA, ATRAL, ATROL, ATROL-ES

Linked pathways: See also: Vitamin A and carotenoid metabolism; Vitamin A5/X-activity; Vitamin A1-activity
Diagram labels: Vitamin A5/Xs; Vitamin A1
Notes on components:
- ATBC: provitamin A1
- 9CDHRA: vitamin A5/X acid
- 9CDHRA: Both R and S forms bind, but R better. The R stereoisomer is patented
- ATRA: vitamin A1 acid
- ATRAL: vitamin A1 aldehyde
Literature for components:
- 9CDHROL-ES: PMID 33809241
- 9CDHRA: PMID 26030625
References:
- de Lera, A.R. et al. (2016) An Endogenous Mammalian Retinoid X Receptor Ligand, At Last! ChemMedChem. DOI 10.1002/cmdc.201600105
- Krężel W et al. (2021) Vitamin A5/X, a New Food to Lipid Hormone Concept for a Nutritional Ligand to Control RXR-Mediated Signaling. Nutrients. PMID 33809241
- Rühl R et al. (2015) 9-cis-13,14-Dihydroretinoic Acid Is an Endogenous Retinoid Acting as RXR Ligand in Mice. PLoS Genet. PMID 26030625